Causal activity model. Organism: Mus musculus.

1. single-stranded DNA binding, enabled by Smc2 [direct assay: PMID 20139420]
   occurs in: nucleus [PMID 20139420]
   part of: single strand break repair [PMID 20139420]
2. single-stranded DNA binding, enabled by Smc4 [direct assay: PMID 20139420]
   occurs in: nucleus [PMID 20139420]
   part of: single strand break repair [PMID 20139420]
3. protein binding, enabled by Smc4 [physical interaction: PMID 20139420]
   input: Smc2 [PMID 20139420]
4. protein binding, enabled by Smc2 [physical interaction: PMID 20139420]
   input: Smc4 [PMID 20139420]

Gene products: Smc2, Smc4

Model: mouse-Smc2,Smc4 condensin DNA binding